Organism: Homo sapiens

Regulation collected from pathway and interaction resources:
- E2F4 (Transcription factor E2F4) regulates transcription of [this gene product] [HTRIdb; PMID 17531812]
- HIF1A (Hypoxia-inducible factor 1-alpha) regulates transcription of [this gene product] [HTRIdb; PMID 19828020]

Intercellular roles and location: intracellular, transmembrane

Target: HEATR5B
Identifier: Q9P2D3
Protein name: HEAT repeat-containing protein 5B